Relations of Homo sapiens PPIF in HumanCyc, through Pathway Commons
Pathway Commons derived these pairs by rule from the database's reactions. Any PMIDs belong to those reactions, and may not test the pair.

PPIF controls consumption of peptidylproline (omega=180).
PPIF controls production of peptidylproline (omega=0).